Automatic matches of the figure's words to Homo sapiens gene names (unchecked): RAD51, BRCA1

Caption: Different pathways of DNA double-strand breaks repair. HR pathway occurs using three steps: extension of ssDNA, a transition from DNA strand invasion to synthesis, and restoration of DNA strand integrity. NHEJ pathway begins with the Ku70/Ku80 heterodimer binding to the ends of the double-strand break (DSB). DNA-PK complex makes this binding even tighter. The ligation step for either strand of the DSB is carried out by the enzymes such as Ligases IV complex shown in the figure. (By Figdraw).
Paper: The Role of DNA Damage and Repair in Idiopathic Pulmonary Fibrosis. Jiahui Zhu, et al. Antioxidants (Basel). 2022 Nov;11(11):2292. PMC9687113, F3
Pathway figure: DNA Damage and Repair in Idiopathic Pulmonary Fibrosis
